Organism: Homo sapiens
Modification: phosphorylation

Substrates and sites (the sources may list a subunit or partner of the modifying enzyme):
- INSR: Tyr999 [SIGNOR; PMID 10734133]; Tyr1185 [SIGNOR; PMID 10734133]; Tyr1189 [SIGNOR; PMID 10734133]; Tyr1190 [SIGNOR; PMID 10734133]
- KDR: Tyr1175 [SIGNOR; PMID 19136612]
- MET: Tyr1356 [SIGNOR; PMID 16101282, 21454675]

Enzyme: PTPRB
Protein name: Receptor-type tyrosine-protein phosphatase beta